Compound: Nitroalkane
KEGG compound C06058

Properties:
Formula: NO2R

Reactions:
Nitroalkane + H2O + Oxygen <=> Aldehyde + Nitrite + Hydrogen peroxide (R10388, EC 1.7.3.1)
Nitroalkane + H2O + Oxygen <=> Ketone + Nitrite + Hydrogen peroxide (R10389, EC 1.7.3.1)

Pathways:
Nitrogen metabolism (map00910)
Metabolic pathways (map01100)

Cross-references:
PubChem: 8328
